Organism: Aliivibrio fischeri (strain ATCC 700601 / ES114) (Vibrio fischeri)

Member: 8-amino-7-oxononanoate synthase, gene bioF (VF_A0747), UniProt Q5DZH9, EC 2.3.1.47
  6-carboxyhexanoyl-[ACP] + L-alanine + H(+) = (8S)-8-amino-7-oxononanoate + holo-[ACP] + CO2 [RHEA:42288]
  Cofactors: pyridoxal 5'-phosphate
  Function: Catalyzes the decarboxylative condensation of pimeloyl-[acyl-carrier protein] and L-alanine to produce 8-amino-7-oxononanoate (AON), [acyl-carrier protein], and carbon dioxide.
  Evidence for the pathway: by sequence model
Member: Pimeloyl-[acyl-carrier protein] methyl ester esterase, gene bioH (VF_0118), UniProt Q5E8N3, EC 3.1.1.85
  6-carboxyhexanoyl-[ACP] methyl ester + H2O = 6-carboxyhexanoyl-[ACP] + methanol + H(+) [RHEA:42700]
  Location: Cytoplasm
  Evidence for the pathway: by sequence model

Sub-pathway: biotin from 7,8-diaminononanoate
Step 1 of 2: ATP-dependent dethiobiotin synthetase BioD, gene bioD (VF_A0745), UniProt Q5DZI1, EC 6.3.3.3
  (7R,8S)-7,8-diammoniononanoate + CO2 + ATP = (4R,5S)-dethiobiotin + ADP + phosphate + 3 H(+) [RHEA:15805]
  Cofactors: Mg(2+)
  Location: Cytoplasm
  Function: Catalyzes a mechanistically unusual reaction, the ATP-dependent insertion of CO2 between the N7 and N8 nitrogen atoms of 7,8-diaminopelargonic acid (DAPA, also called 7,8-diammoniononanoate) to form a ureido ring.
  Evidence for the pathway: by sequence model
Step 2 of 2: Biotin synthase, gene bioB (VF_A1189), UniProt B1WN69, EC 2.8.1.6
  (4R,5S)-dethiobiotin + (sulfur carrier)-SH + 2 reduced [2Fe-2S]-[ferredoxin] + 2 S-adenosyl-L-methionine = (sulfur carrier)-H + biotin + 2 5'-deoxyadenosine + 2 L-methionine + 2 oxidized [2Fe-2S]-[ferredoxin] [RHEA:22060]
  Cofactors: [4Fe-4S] cluster, [2Fe-2S] cluster
  Evidence for the pathway: by sequence model

Pathway: biotin biosynthesis (cofactor biosynthesis) in Aliivibrio fischeri (strain ATCC 700601 / ES114) (Vibrio fischeri).
